Equation: (S)-2,3-epoxysqualene = tirucalla-7,24-dien-3beta-ol
Participants:
- (S)-2,3-epoxysqualene: CHEBI:15441; formula C30H50O, charge 0; SMILES CC(C)=CCC/C(C)=C/CC/C(C)=C/CC/C=C(\C)CC/C=C(\C)CC[C@@H]1OC1(C)C
- tirucalla-7,24-dien-3beta-ol [tirucalla-7,24-dien-3β-ol]: CHEBI:63468; formula C30H50O, charge 0; SMILES CC(C)=CCC[C@H](C)[C@@H]1CC[C@]2(C)C3=CC[C@H]4C(C)(C)[C@@H](O)CC[C@]4(C)[C@H]3CC[C@@]12C
Reaction SMILES (left to right): CC(C)=CCC/C(C)=C/CC/C(C)=C/CC/C=C(\C)CC/C=C(\C)CC[C@@H]1OC1(C)C>>[H][C@]12CC[C@@]3(C)[C@]([H])([C@@H](C)CCC=C(C)C)CC[C@]3(C)/C1=C/C[C@@]1([H])C(C)(C)[C@@H](O)CC[C@]21C
Status: approved, chemically balanced.

Enzymes curated in Swiss-Prot (5 proteins, 5 organisms):
- Ailanthus altissima (Tree-of-heaven) (Toxicodendron altissimum): OSC2 (P0DXI2; physiological direction left-to-right; experimental; PMID:36082289)
- Arabidopsis thaliana (Mouse-ear cress): PEN3 (Q9LVY2; experimental; PMID:19445469)
- Azadirachta indica (Neem tree) (Melia azadirachta): OSC1 (A0A5B8NBN0; physiological direction left-to-right; experimental; PMID:31371503)
- Citrus sinensis (Sweet orange) (Citrus aurantium var. sinensis): OSC1 (A0A067ECN5; physiological direction left-to-right; experimental; PMID:31371503)
- Melia azedarach (Chinaberry tree): OSC1 (A0A5B8NBE6; physiological direction left-to-right; experimental; PMID:31371503)

Literature: PMID:19445469, PMID:31371503, PMID:36082289

Enzyme classification: EC 5.4.99.56, tirucalladienol synthase
Cross-references: MetaCyc RXN-12326; KEGG R09916
Rhea entry RHEA:31887.
